mmu-miR-666-5p
Mus musculus, miRTarBase

Content: experimentally tested microRNA to target interactions; genes are those of the organism named

Repressed targets with strong evidence (1):
- Zeb2 (zinc finger E-box binding homeobox 2): Luciferase reporter assay (site caTTTTAAAAGGTGCCCGCa); Luciferase reporter assay, HITS-CLIP (site GUAUUUUAUUAUUAUUAUUAUUGUUAUUCCUGUUUAAUUUAAUGUGCC); PMID 24245745, 25083871
